A KEGG ortholog group

[Reactions catalysed]
- Lauroyl-CoA + Malonyl-[acyl-carrier protein] <=> 3-Oxotetradecanoyl-[acp] + CoA + CO2 (R12735)
- Long-chain acyl-CoA + Malonyl-[acyl-carrier protein] <=> Long-chain 3-oxoacyl-[acyl-carrier protein] + CoA + CO2 (R13257)

[Pathways]
- Mycolic acid biosynthesis (map00074)
- Metabolic pathways (map01100)
- Biosynthesis of secondary metabolites (map01110)

[Modules]
- Meromycolic acid biosynthesis, initiation and elongation FAS II (KasA) (M00885)
- Meromycolic acid biosynthesis, initiation and elongation FAS II (KasA and KasB) (M00886)

[Functional classification]
- KEGG Orthology (KO) > Brite Hierarchies > Protein families: metabolism > Lipid biosynthesis proteins
- Enzymes > 2. Transferases > 2.3  Acyltransferases > 2.3.1  Transferring groups other than aminoacyl groups > 2.3.1.301  mycobacterial beta-ketoacyl-[acyl carrier protein] synthase III
- Lipid biosynthesis proteins > Fatty acid synthase > Component type

This ortholog is mycobacterial beta-ketoacyl-[acyl-carrier protein] synthase III.
KEGG ortholog K11608
Symbol: mtfabH
EC: 2.3.1.301

[Genes in model organisms]
- Mycobacterium tuberculosis H37Rv: fabH

[Cross-references]
- COG: COG0332

[References]
- Choi KH et al. Identification and substrate specificity of beta -ketoacyl (acyl carrier protein) synthase III (mtFabH) from Mycobacterium tuberculosis. J Biol Chem 275:28201-7 (2000) doi:10.1074/jbc.M003241200
